Dysregulation of the STING pathway in GBM
STING signaling pathway: An oasis in the glioblastoma immune desert. Yafei Wang, et al. Theranostics. 2026;16(7). PMC12846729, F2

The dysregulation of the STING pathway in GBM. A: The dysregulated STING signaling pathway in GBM tumor cells. STING promoter hypermethylation (cg16983159) decreases STING expression in GBM cells, leading to insufficient STING activation. LncRNA FAM131B-AS2 facilitates the repair of replication stress-induced DNA damage by recruiting USP7 to stabilize RPA1 and activate the ATR pathway, thereby diminishing DNA accumulation-mediated STING activation. Similarly, PP2A serves as a negative regulator for STING activation by suppressing cytosolic dsDNA accumulation through enhancing DNA repair and genetic stability. B: The dysregulated STING signaling pathway in GBM-associated macrophages. The PP2A/STRN4-Hippo-YAP/TAZ axis can suppress STING-driven type I IFN production in macrophages. Besides, a hypoxic environment promotes the release of EVs from GBM cells and increases miR-25/93 expression in EV cargos. When macrophages take up these EVs, the contained microRNAs hinder the expression of the cGAS protein. Together, these dysregulations blunt STING-mediated immune surveillance. USP7: ubiquitin-specific peptidase 7; RPA1: replication protein A1; ATR: Ataxia Telangiectasia and Rad3-related; PP2A: protein phosphatase 2A; YAP: Yes-associated protein; TAZ: Transcriptional co-activator with PDZ-binding motif; EVs: extracellular vesicles

Automatic matches of the figure's words to Homo sapiens gene names (unchecked): CGAS, IRF3, ATR, USP7, FAM131B-AS2, MST1, STRN4
